MNXR149446: 3beta-hydroxy-5beta-steroid:NADP+ 3-oxidoreductase

Reaction: H(+) + 5beta-pregnan-3,20-dione + NADPH = NADP(+) + 3beta-hydroxy-5beta-pregnane-20-one
Mass and charge balanced.
Compounds:
- H(+) (MNXM1; mnx:PROTON), H, charge 1, SMILES [H+]
- 5beta-pregnan-3,20-dione (MNXM729569; chebi:30154), C21H32O2, charge 0, SMILES CC(=O)[C@H]1CC[C@H]2[C@@H]3CC[C@@H]4CC(=O)CC[C@]4(C)[C@H]3CC[C@]12C
- NADPH (MNXM738702; chebi:57783), C21H26N7O17P3, charge -4, SMILES NC(=O)C1=CN([C@@H]2O[C@H](COP(=O)([O-])OP(=O)([O-])OC[C@H]3O[C@@H](N4C=NC5=C4N=CN=C5N)[C@H](OP(=O)([O-])[O-])[C@@H]3O)[C@@H](O)[C@H]2O)C=CC1
- NADP(+) (MNXM5; chebi:58349), C21H25N7O17P3, charge -3, SMILES NC(=O)C1=CC=C[N+]([C@@H]2O[C@H](COP(=O)([O-])OP(=O)([O-])OC[C@H]3O[C@@H](N4C=NC5=C4N=CN=C5N)[C@H](OP(=O)([O-])[O-])[C@@H]3O)[C@@H](O)[C@H]2O)=C1
- 3beta-hydroxy-5beta-pregnane-20-one (MNXM732060; chebi:16229), C21H34O2, charge 0, SMILES CC(=O)[C@H]1CC[C@H]2[C@@H]3CC[C@@H]4C[C@@H](O)CC[C@]4(C)[C@H]3CC[C@]12C
EC numbers: 1.1.1.213 (3alpha-hydroxysteroid dehydrogenase (Re-specific)); 1.1.1.277 (3beta-hydroxy-5beta-steroid dehydrogenase); 1.1.1.50 (3alpha-hydroxysteroid 3-dehydrogenase (Si-specific))

The same reaction in each source database:
- KEGG R06166 (3beta-hydroxy-5beta-steroid:NADP+ 3-oxidoreductase): 3beta-Hydroxy-5beta-pregnane-20-one + NADP+ <=> 5beta-Pregnane-3,20-dione + NADPH + H+
- MetaCyc 1.1.1.277-RXN: 3beta-hydroxy-5beta-pregnane-20-one + NADP+ <=> H+ + 5beta-pregnan-3,20 dione + NADPH
- Rhea 22944: 3beta-hydroxy-5beta-pregnane-20-one + NADP(+) = 5beta-pregnan-3,20-dione + NADPH + H(+)
- SABIO-RK 5749: NADP+ + 3beta-Hydroxy-5beta-pregnane-20-one = H+ + NADPH + 5beta-Pregnane-3,20-dione
- ModelSEED rxn04141 (3beta-hydroxy-5beta-steroid:NADP+ 3-oxidoreductase; 3beta-hydroxy-5beta-steroid dehydrogenase; 3beta-hydroxysteroid 5beta-oxidoreductase; 3beta-hydroxysteroid 5beta-progesterone oxidoreductase; R06166): NADP + 3beta-Hydroxy-5beta-pregnane-20-one = NADPH + H+ + 5beta-Pregnane-3,20-dione
